Reaction: D-glucose (MNXM1364061) + coumaryl-alcohol (MNXM506996) = 4-Hydroxycinnamyl alcohol 4-D-glucoside (MNXM1370794) + H2O (WATER)
Not balanced or not checked.
Compounds:
- D-glucose (MNXM1364061; chebi:4167), C6H12O6, charge 0, SMILES OC[C@H]1OC(O)[C@H](O)[C@@H](O)[C@@H]1O
- coumaryl-alcohol (MNXM506996; seedM:cpd29952)
- 4-Hydroxycinnamyl alcohol 4-D-glucoside (MNXM1370794; keggC:C05855), C15H20O7, charge 0, SMILES OC/C=C/C1=CC=C(O[C@@H]2O[C@H](CO)[C@@H](O)[C@H](O)[C@H]2O)C=C1
- H2O (WATER; mnx:WATER), H2O, charge 0, SMILES [H]O[H]

The same reaction in each source database:
- ModelSEED: H2O + p-Coumaryl alcohol 4-O-glucoside = D-Glucose + coumaryl-alcohol

Names: 4-Hydroxycinnamyl alcohol 4-D-glucoside beta-D-glucosidase; rxn789_c; coniferin beta-glucosidase
EC numbers: 3.2.1.126 (coniferin beta-glucosidase)
Source identifiers: ModelSEED rxn31914
MetaNetX MNXR180073
